Pathway: tRNA modification
Organism: Stenotrophomonas maltophilia (strain K279a)

Class: tRNA modification

Member: tRNA-cytidine(32) 2-sulfurtransferase, gene ttcA (Smlt0103), UniProt B2FU61, EC 2.8.1.-
  cytidine(32) in tRNA + S-sulfanyl-L-cysteinyl-[cysteine desulfurase] + AH2 + ATP => 2-thiocytidine(32) in tRNA + L-cysteinyl-[cysteine desulfurase] + A + AMP + diphosphate + H(+) [RHEA:57048]
  Cofactors: Mg(2+), [4Fe-4S] cluster
  Location: Cytoplasm
  Function: Catalyzes the ATP-dependent 2-thiolation of cytidine in position 32 of tRNA, to form 2-thiocytidine (s(2)C32). The sulfur atoms are provided by the cysteine/cysteine desulfurase (IscS) system.
  Evidence for the pathway: by sequence model
